Organism: Rhodococcus erythropolis (strain PR4 / NBRC 100887)

Sub-pathway: CoA from (R)-pantothenate
Step 1 of 5: Pantothenate kinase, gene coaA (RER_42540), UniProt C1A2X7, EC 2.7.1.33
  (R)-pantothenate + ATP = (R)-4'-phosphopantothenate + ADP + H(+) [RHEA:16373]
  Location: Cytoplasm
  Evidence for the pathway: by sequence model
Step 1 of 5: Type III pantothenate kinase, gene coaX (RER_06350), UniProt C0ZPL5, EC 2.7.1.33
  (R)-pantothenate + ATP = (R)-4'-phosphopantothenate + ADP + H(+) [RHEA:16373]
  Cofactors: NH4(+), K(+)
  Location: Cytoplasm
  Evidence for the pathway: by sequence model
Step 4 of 5: Phosphopantetheine adenylyltransferase, gene coaD (RER_24270), UniProt C0ZXQ0, EC 2.7.7.3
  (R)-4'-phosphopantetheine + ATP + H(+) = 3'-dephospho-CoA + diphosphate [RHEA:19801]
  Cofactors: Mg(2+)
  Location: Cytoplasm
  Function: Reversibly transfers an adenylyl group from ATP to 4'-phosphopantetheine, yielding dephospho-CoA (dPCoA) and pyrophosphate.
  Evidence for the pathway: by sequence model

Pathway: coenzyme A biosynthesis (cofactor biosynthesis) in Rhodococcus erythropolis (strain PR4 / NBRC 100887).
